MNXR129880: reaction in the MetaNetX namespace

Reaction: SSKQ-N-(2,4-dinitrophenyl)ethylenediamine (MNXM162280) + 2-Aminobenzoyl-HLR (MNXM164108) = 2-Aminobenzoyl-HLRSSKQ-N-(2,4-dinitrophenyl)ethylenediamine (MNXM165732) + H2O (WATER)
Not balanced or not checked.
Compounds:
- SSKQ-N-(2,4-dinitrophenyl)ethylenediamine (MNXM162280; sabiorkM:25604)
- 2-Aminobenzoyl-HLR (MNXM164108; sabiorkM:25639)
- 2-Aminobenzoyl-HLRSSKQ-N-(2,4-dinitrophenyl)ethylenediamine (MNXM165732; sabiorkM:25691)
- H2O (WATER; mnx:WATER), H2O, charge 0, SMILES [H]O[H]
EC numbers: 3.4.21

The same reaction in each source database:
- SABIO-RK 10614: H2O + 2-Aminobenzoyl-HLRSSKQ-N-(2,4-dinitrophenyl)ethylenediamine = SSKQ-N-(2,4-dinitrophenyl)ethylenediamine + 2-Aminobenzoyl-HLR
